DNA repair pathways in mammalian cells
Drugging the Cancers Addicted to DNA Repair. Jac A. Nickoloff, et al. J Natl Cancer Inst. 2017 Nov;109(11):djx059. PMC5436301, F1

DNA repair pathways in mammalian cells. A) Double-strand breaks (DSBs) activate DNA damage response signaling including checkpoint arrest through ATM, ATR, and DNA-PKcs. DSB repair pathway choice is determined by the amount of 5’ end resection at the DSB, inhibited by 53BP1/RIF1, promoted by BRCA1/CtIP. MRE11 initiates limited end resection, and this is followed by Exo1/EEPD1 and Dna2 nucleases for extensive resection. 53BP1/RIF1 and Ku protect DSB ends from resection, promoting classical nonhomologous end joining (cNHEJ). PARP1 competes with Ku and promotes limited end resection for alternative nonhomologous end joining (aNHEJ). RAD51 catalyzes invasion by the resected 3' end into the sister or other homologous sequences, and Pol δ catalyzes repair synthesis across the DSB. The amount of 3’ end resection regulates DSB pathway choice. cNHEJ requires little or no end resection, aNHEJ requires limited resection, and homologous recombination (HR) and single-strand annealing (SSA) require extensive resection. DNA polymerase θ (Pol θ) promotes a microhomology search by the opposing 3’ single strands after short resection in aNHEJ. The HR subpathway SSA requires extensive end resection to expose large homologous regions, usually direct repeats, with RAD52 promoting annealing, producing large deletions between direct repeats. B) Base excision repair repairs minor lesions (eg, oxidized bases), promoted by PARP1. Repair intermediates include an abasic site and nicking of the DNA backbone, with short gap filling by Pol β. C) Nucleotide excision repair (NER) repairs large helix-distorting lesions and involves excision of about 15 nucleotides on either side of the lesion, followed by gap filling. GG-NER and TC-NER differ in lesion recognition by XPA or CSA/B, respectively. D) Mismatch repair involves recognition of the mismatched nucleotide by MutSα/β, followed by strand nicking with MutL, extensive resection with Exo1, and repair synthesis. DNA ligases catalyze religation, the final step in all pathways. aNHEJ = alternative nonhomologous end joining; cNHEJ = classical nonhomologous end joining; DDR = DNA damage response; DSB = double-strand break; HR = homologous recombination; SSA = single-strand annealing.

Possible Homo sapiens genes, matched automatically to the figure's text: BRCA1, ATR, ATM, EXO1, DNA2, RIF1, PARP1, BRCA2, RAD51, RAD52, XRCC4, ERCC1, XRCC1, POLE, XPC, XPA, SSB, POLB
